# RETREG1
Organism: Homo sapiens
Identifier: Q9H6L5
Protein name: Reticulophagy regulator 1

Regulation collected from pathway and interaction resources:
- CAMK2B (Calcium/calmodulin-dependent protein kinase type II subunit beta) activates RETREG1 [PhosphoSite, SIGNOR; PMID 31930741]
- AR (Androgen receptor) regulates transcription of RETREG1 [HTRIdb; PMID 20610535]
- Phosphorylation at Ser151 by CAMK2B [PhosphoSite, SIGNOR; PMID 31930741]
- Binding partners, no direction known: GABARAP [ELM, HINT; PMID 29867141, 32620754, 26040720]; GABARAPL1 [ELM, HINT; PMID 29867141, 32620754, 26040720, 36949045]; GABARAPL2 [ELM, HINT, HuRI, IntAct; PMID 29867141, 32620754, 26040720]

Intercellular roles and location: intracellular, transmembrane